HIST2H2AA4: innate immunity interactions
Curated in InnateDB. Organism: Homo sapiens.

- HIST2H2AA4 interacts with APP (physical association). protein array, PMID 21832049